3,3',4',5,7-Pentahydroxy-8-methoxyflavone (cpd02757) in ModelSEED biochemistry

formula C16H11O8, charge -1, mass 331.0; SMILES COc1c(O)cc(O)c2c(=O)c([O-])c(-c3ccc(O)c(O)c3)oc12; InChIKey ZASFHSAGASJGRN-UHFFFAOYSA-M

Synonyms: 2-(3,4-dihydroxyphenyl)-5,7-dihydroxy-8-methoxy-4-oxo-4H-chromen-3-olate; Corniculatusin; corniculatusin; gossypetin 8-methyl ester

KEGG C04527; MetaCyc 33457-PENTAHYDROXY-8-METHOXYFLAVON; ChEBI 58544

Formed in:
- S-Adenosyl-L-methionine + 3,3',4',5,7,8-Hexahydroxyflavone <=> S-Adenosyl-homocysteine + 2 H+ + 3,3',4',5,7-Pentahydroxy-8-methoxyflavone (rxn03049, EC 2.1.1.88)
Consumed in:
- S-Adenosyl-L-methionine + 3,3',4',5,7-Pentahydroxy-8-methoxyflavone <=> S-Adenosyl-homocysteine + H+ + 4',5,7-trihydroxy-3',8-dimethoxyflavonol (rxn45819)